Caption: Role of glioma-associated oncogene homolog 1 (GLI1) in DNA damage response and repair. (A) Regulation of GLI1 by DNA damage. DNA damage increases expression of p53, which in turn activates the ubiquitin-mediated degradation of GLI1, suppressing cellular proliferation. In contrast, after DNA damage, cells lacking functional p53 are unable to suppress GLI1 in this manner and, therefore, are more proliferative; (B) Regulation of DNA repair by GLI1. GLI1 inhibits mismatch repair (MMR) and double strand break (DSB) repair through its regulation of MutL homolog 1 (MLH1) and ataxia telangiectasia-mutated protein kinase (ATR)/checkpoint kinase 1 (CHK1) signaling, respectively. At the same time, GLI1 activates nucleotide excision repair (NER) and DSB repair by regulating c-JUN and BH3 domain-only death agonist protein (BID)-ATR/CHK1 pathway, respectively. The magnitude of DNA damage and cell line individuality may decide the fate of GLI1 following DNA damage and its subsequent repair.
Paper: Aberrant GLI1 Activation in DNA Damage Response, Carcinogenesis and Chemoresistance. Komaraiah Palle, et al. Cancers (Basel). 2015 Dec;7(4):2330-2351. PMC4695894, F2
Pathway figure: Role of glioma-associated oncogene homolog 1 (GLI1) in DNA damage response and repair
